Reactions and enzymes of one metabolic pathway
1. trans-neoxanthin = diadinoxanthin + H2O
   enzyme: no enzyme assigned
   note: natural substrates
   ids: MetaCyc RXN-19184
2. trans-neoxanthin + reduced two electron carrier = 7,8-dihydroneoxanthin + oxidized electron carrier
   enzyme:  (EC 1.3.99)
   note: natural substrates, generic
   ids: MetaCyc RXN-19203
3. fucoxanthinol + acetyl-CoA = fucoxanthin + coenzyme A
   enzyme:  (EC 2.3.1)
   note: This conversion is likely the sum of two independent enzymatic reactions, comprising oxygenation and acetylation |CITS: [22888128]|.; natural substrates
   ids: MetaCyc RXN-19196
4. 7,8-dihydroneoxanthin + dioxygen + reduced two electron carrier = fucoxanthinol + H2O + oxidized electron carrier
   enzyme:  (EC 1.14.99.M8)
   note: natural substrates, generic
   ids: MetaCyc RXN-19197
5. fucoxanthinol + NAD+ = amarouciaxanthin A + NADH + H+
   enzyme: no enzyme assigned
   note: natural substrates
   ids: MetaCyc RXN-19198
Gene names in square brackets are Swiss-Prot proteins with that EC number.

Pathway: diadinoxanthin and fucoxanthin biosynthesis (MetaCyc pathway; reactions matched in BKMS-react)